RNU4-1 (Homo sapiens): relations recorded in Comparative Toxicogenomics Database

RNU4-1 is affected by doxorubicin [PMID 29803840]; perfluorooctanoic acid [PMID 36326898]; picene [PMID 32251684]; temozolomide [PMID 31758290].